MNXR196584: ginsenosidase type I

Reaction: D-glucose + (20S)-ginsenoside F2 = (20S)-ginsenoside Rd + H2O
Mass and charge balanced.
Compounds:
- D-glucose (MNXM1364061; chebi:4167), C6H12O6, charge 0, SMILES OC[C@H]1OC(O)[C@H](O)[C@@H](O)[C@@H]1O
- (20S)-ginsenoside F2 (MNXM1371024; chebi:77145), C42H72O13, charge 0, SMILES CC(C)=CCC[C@](C)(O[C@@H]1O[C@H](CO)[C@@H](O)[C@H](O)[C@H]1O)[C@H]1CC[C@]2(C)[C@@H]1[C@H](O)C[C@@H]1[C@@]3(C)CC[C@H](O[C@@H]4O[C@H](CO)[C@@H](O)[C@H](O)[C@H]4O)C(C)(C)[C@@H]3CC[C@]12C
- (20S)-ginsenoside Rd (MNXM726320; chebi:67988), C48H82O18, charge 0, SMILES CC(C)=CCC[C@](C)(O[C@@H]1O[C@H](CO)[C@@H](O)[C@H](O)[C@H]1O)[C@H]1CC[C@]2(C)[C@@H]1[C@H](O)C[C@@H]1[C@@]3(C)CC[C@H](O[C@@H]4O[C@H](CO)[C@@H](O)[C@H](O)[C@H]4O[C@@H]4O[C@H](CO)[C@@H](O)[C@H](O)[C@H]4O)C(C)(C)[C@@H]3CC[C@]12C
- H2O (WATER; mnx:WATER), H2O, charge 0, SMILES [H]O[H]
EC numbers: 3.2.1.193 (ginsenosidase type I)

The same reaction in each source database:
- MetaCyc RXN-11133: ginsenoside Rd + H2O => ginsenoside F2 + D-glucopyranose
